MNXR178172: NARPQ-RXN.c

Reaction: NARP-MONOMER + PHOSPHO-NARQ = NARQ-MONOMER + PHOSPHO-NARP
Not balanced or not checked.

The same reaction in each source database:
- ModelSEED rxn28028 (NARPQ-RXN.c): NARP-MONOMER + PHOSPHO-NARQ = NARQ-MONOMER + PHOSPHO-NARP
